cranial ganglion development enabled by oxr1b Drer
Organism: Danio rerio
Type: Gene Ontology causal activity model

Activities:
1. activity of oxr1b [mutant phenotype: PMID 36130215]
   is causally upstream of or within cranial ganglion development [mutant phenotype: PMID 36130215]

Gene products: oxr1b